Organism: Homo sapiens
Source: Almen2009, classes

Members (3):
- CTAGE1, CTAGE6, MIA2

Category: Unknown_function;cTAGE